MNXR155480: Diacylglycerol acylhydrolase (22:6(4Z,7Z,10Z,13Z,16Z,19Z)/20:5(5Z,8Z,11Z,14Z,17Z))

Reaction: 1,2-Diacyl-sn-glycerol(22:6(4Z,7Z,10Z,13Z,16Z,19Z)/20:5(5Z,8Z,11Z,14Z,17Z)) + H2O = 1-acylglycerol (22:6(4Z,7Z,10Z,13Z,16Z,19Z)) + (5Z,8Z,11Z,14Z,17Z)-eicosapentaenoate
Not balanced or not checked.

The same reaction in each source database:
- BiGG DAGAH_DHA_EPA_c (Diacylglycerol acylhydrolase (22:6(4Z,7Z,10Z,13Z,16Z,19Z)/20:5(5Z,8Z,11Z,14Z,17Z))): H+ + Timnodonic acid C20:5, n-3 + 1-acylglycerol (22:6(4Z,7Z,10Z,13Z,16Z,19Z)) = H2O H2O + 1,2-Diacyl-sn-glycerol(22:6(4Z,7Z,10Z,13Z,16Z,19Z)/20:5(5Z,8Z,11Z,14Z,17Z))
